Category: slc41
Organism: Homo sapiens
Source: Surfaceome, functional category of intercellular communication
Parent category: transporter

Members (3):
1. SLC41A1, SLC41A2, SLC41A3